Organism: Homo sapiens

Steps, following the curated links (steps without a link are placed after those that make their inputs):

(1) Calcineurin binds NFATC1,2,3
Inputs: 4 Ca2+ + p-NFATC1,2,3 + PPP3R1:PPP3CA,B + CALM1:4xCa2+
Outputs: Calcineurin:p-NFATC1,2,3
Takes place in: cytosol
Calcium activates calcineurin in two ways: binding the regulatory subunit of calcineurin directly and binding calmodulin which then interacts with the catalytic subunit of calcineurin. As inferred from mouse, B lymphocytes contain the R1 regulatory subunit (PPP3R1) and the beta catalytic subunit (PPP3CB).
In the presence of calcium and calcium:calmodulin calcineurin binds phosphorylated and unphosphorylated NFATs at 2 regions in the N-terminus (Luo et al. 1996, Garcia-Cozar et al. 1998, Park et al. 2000, evidence from mouse in Loh et al. 1996 and Wesselborg et al. 1996). Calcineurin also weakly interacts with NFATs in the absence of calcium (Garcia-Cozar et al. 1998).
Where:
  p-NFATC1,2,3 = any of p-12S-NFATC1, p-13S-NFATC3, p-14S-NFATC2
  p-12S-NFATC1: with O-phospho-L-serine at 175, O-phospho-L-serine at 176, O-phospho-L-serine at 178, O-phospho-L-serine at 179, O-phospho-L-serine at 181, O-phospho-L-serine at 233, O-phospho-L-serine at 237, O-phospho-L-serine at 241, O-phospho-L-serine at 278, O-phospho-L-serine at 286, O-phospho-L-serine at 290, O-phospho-L-serine at 257
  p-13S-NFATC3: with O-phospho-L-serine at 168, O-phospho-L-serine at 169, O-phospho-L-serine at 171, O-phospho-L-serine at 172, O-phospho-L-serine at 174, O-phospho-L-serine at 236, O-phospho-L-serine at 240, O-phospho-L-serine at 244, O-phospho-L-serine at 288, O-phospho-L-serine at 296, O-phospho-L-serine at 300, O-phospho-L-serine at 344, O-phospho-L-serine at 265
  p-14S-NFATC2: with O-phospho-L-serine at 171, O-phospho-L-serine at 172, O-phospho-L-serine at 174, O-phospho-L-serine at 175, O-phospho-L-serine at 177, O-phospho-L-serine at 213, O-phospho-L-serine at 217, O-phospho-L-serine at 221, O-phospho-L-serine at 268, O-phospho-L-serine at 274, O-phospho-L-serine at 276, O-phospho-L-serine at 280, O-phospho-L-serine at 326, O-phospho-L-serine at 243
  PPP3R1:PPP3CA,B = complex of PPP3CA,B:Fe3+:Zn2+, PPP3R1
  PPP3CA,B:Fe3+:Zn2+ = complex of PPP3CA,B, Fe3+, Zn2+
  PPP3CA,B = any of PPP3CB, PPP3CA
  CALM1:4xCa2+ = complex of 4 Ca2+, CALM1
  Calcineurin:p-NFATC1,2,3 = complex of p-NFATC1,2,3, PPP3R1:PPP3CA,B:Calmodulin:Ca2+
  PPP3R1:PPP3CA,B:Calmodulin:Ca2+ = complex of PPP3R1:Ca2+, PPP3CA,B:Calmodulin
  PPP3R1:Ca2+ = complex of 4 Ca2+, PPP3R1
  PPP3CA,B:Calmodulin = complex of CALM1:4xCa2+, PPP3CA,B:Fe3+:Zn2+
PMID: 9727000, 8576111, 10860980, 8799126, 8631904
Follows, from another pathway: Calcium influx via CRAC; Calcium binds calmodulin
Next: step 2

(2) Calcineurin dephosphorylates NFATC1,2,3
Inputs: Calcineurin:p-NFATC1,2,3 [cytosol]
Outputs: Dephosphorylated NFATC1,2,3 [nucleoplasm]
Enzyme or catalyst: Calcineurin:p-NFATC1,2,3 [cytosol], calcium-dependent protein serine/threonine phosphatase activity (active unit: PPP3CA,B)
Negative regulators: FKBP1A:tacrolimus [cytosol] | Cyclophilin A:Cyclosporin A [cytosol]
As inferred from mouse (Okamura et al. 2000), calcineurin dephosphorylates NFATC2 at 13 serine residues (Batiuk et al. 1997, Kim et al. 2000). B lymphocytes also contain NFATC2 and NFATC3 which are inferred to undergo dephosphorylation at homologous serines. Dephosphorylation of NFATs exposes a nuclear localization signal which cause NFATs to be imported into the nucleus (Kim et al. 2000). In mouse, Calcineurin is observed to also transit into the nucleus in a complex with NFATs and may remain associated (Shibasaki et al. 1996).
Where:
  Dephosphorylated NFATC1,2,3 = any of p-S243-NFATC2, p-S257-NFATC1, p-S265-NFATC3
  p-S243-NFATC2: with O-phospho-L-serine at 243
  p-S257-NFATC1: with O-phospho-L-serine at 257
  p-S265-NFATC3: with O-phospho-L-serine at 265
  FKBP1A:tacrolimus = complex of FK506, FKBP1A
  FK506 = tacrolimus [Guide to Pharmacology:6784]
  Cyclophilin A:Cyclosporin A = complex of PPIA, cyclosporin A
  cyclosporin A = cyclosporin A [Guide to Pharmacology:1024]
PMID: 9312192, 9106655, 8684469, 11231878, 11030334, 7657645
Leads on, in another pathway, to: STAT6, NFATC2 (NFAT1), and NICD1,2 bind the GATA3 gene and cause displacement of repressor complexes (PRC1, RBPJ:NCOR) by activator complexes (MLL1, RBPJ:NICD1,2); GATA3, CHD4, EP300, NFATC2 (NFAT1), FOS:JUN (AP-1), KLF13, and MAF bind the IL4 gene; GATA3, CHD4, EP300, and NFATC2 bind the IL13 gene

(3) FKBP1A binds tacrolimus
Inputs: FK506 + FKBP1A
Outputs: FKBP1A:tacrolimus
Takes place in: cytosol
Tacrolimus (also FK-506 or Fujimycin) is a macrolide compound obtained from Streptomyces hygroscopicus that acts by selectively blocking the transcriptional activation of cytokines thereby inhibiting cytokine production. It is bioactive only when bound to immunophilins. Tacrolimus is an immunosuppressive drug whose main use is after organ transplant to reduce the activity of the patient's immune system and so the risk of organ rejection. It reduces peptidyl-prolyl isomerase activity by binding to the immunophilin FKBP1A, creating a new complex. This complex inhibits calcineurin (Bierer et al. 1991) which inhibits T-lymphocyte signal transduction and IL-2 transcription (Kino et al. 1987, Ding et al. 2019).
PMID: 2445721, 30294901, 1715244

Genes (9): CALM1, FKBP1A, NFATC1, NFATC2, NFATC3, PPIA, PPP3CA, PPP3CB, PPP3R1

Name of the pathway: Calcineurin activates NFAT
Reactome R-HSA-2025928

Parent pathway: Downstream signaling events of B Cell Receptor (BCR)

Signaling by the B cell receptor and the T cell receptor stimulate transcription by NFAT factors via calcium (reviewed in Gwack et al. 2007). Cytosolic calcium from intracellular stores and extracellular sources binds calmodulin and activates the protein phosphatase calcineurin. Activated calcineurin dephosphorylates NFATs in the cytosol, exposing nuclear localization sequences on the NFATs and causing the NFATs to be imported into the nucleus where they regulate transcription of target genes in complexes with other transcription factors such as AP-1 and JUN. Calcineurin in the target of the immunosuppressive drugs cyclosporin A and FK-506 (reviewed in Lee and Park 2006).
PMID: 17572487, 16951543